Undecaprenyl phosphate alpha-L-Ara4FN
KEGG compound C16156
Also called: 4-Deoxy-4-formamido-alpha-L-arabinopyranosyl ditrans,octacis-undecaprenyl phosphate

## Properties
- Formula: C61H100NO8P
- Exact mass: 1005.7187
- Mol weight: 1006.42

## Reactions
- UDP-L-Ara4FN + di-trans,poly-cis-Undecaprenyl phosphate <=> Undecaprenyl phosphate alpha-L-Ara4FN + UDP (R07661, EC 2.4.2.53)
- Undecaprenyl phosphate alpha-L-Ara4FN + H2O <=> Undecaprenyl phosphate alpha-L-Ara4N + Formate (R07662, EC 3.5.1.-)

## Pathways
- O-Antigen nucleotide sugar biosynthesis (map00541)
- Metabolic pathways (map01100)

## Modules
- Undecaprenylphosphate alpha-L-Ara4N biosynthesis, UDP-GlcA => undecaprenyl phosphate alpha-L-Ara4N (M00761)

## Classification
- Lipids > PR  Prenol lipids > PR03 Polyprenols > PR0302 Bactoprenol monophosphates

## Cross-references
- PubChem: 47205466
- ChEBI: 53028
- NIKKAJI: J2.798.392H
